# 2-Indanone oxime
KEGG compound C14639
Also called: 1,3-Dihydro-2H-inden-2-one oxime

[Properties]
* Formula: C9H9NO
* Exact mass: 147.0684
* Mol weight: 147.1739

[Cross-references]
* CAS: 3349-63-1
* PubChem: 17395639
* ChEBI: 34291
* NIKKAJI: J138.290J
